(Glc)1 (Man)2 (Xyl)1 (Cer)1
KEGG glycan G01994

[Properties]
  Mass: 618.5 (Cer)
  Composition: (Glc)1 (Man)2 (Xyl)1 (Cer)1

[Classification]
  Lipids > SP  Sphingolipids > SP05 Neutral glycosphingolipids > SP0507 Manalpha1-3Manbeta1-4Glc- (Mollu series)

[Cross-references]
  CCSD
  GlyTouCan: G44441VQ
  JCGGDB: JCGG-STR015798
  LipidBank: GSG2006
